Compound: 1,2-Naphthoquinone
KEGG compound C14783
Also called: 1,2-Naphthalenedione

Properties:
* Formula: C10H6O2
* Exact mass: 158.0368
* Mol weight: 158.15

Reactions:
* Naphthalene-1,2-diol <=> 1,2-Naphthoquinone (R07017)

Pathways:
* Metabolism of xenobiotics by cytochrome P450 (map00980)
* Chemical carcinogenesis - DNA adducts (map05204)

Cross-references:
* CAS: 524-42-5
* PubChem: 17395781
* ChEBI: 34055
* J-GLOBAL: J6.639G
